Pathway figure: Molecular pathways affected by Gcm
Paper: Functional Conservation of the Glide/Gcm Regulatory Network Controlling Glia, Hemocyte, and Tendon Cell Differentiation in Drosophila. Pierre B. Cattenoz, et al. Genetics. 2016 Jan;202(1):191-219. PMC4701085, F10
Automatic matches of the figure's words to Homo sapiens gene names (unchecked): SMO, RDX, HEPH, NUMB

Caption: Molecular pathways affected by Gcm. (A) Hedgehog signaling pathway. (B) JAK/STAT signaling pathway. (C) Notch signaling pathway. The proteins and genes in black and red are targeted by Gcm, according to the DamID screen. The genes in red were previously characterized as downstream targets of Gcm, and underlined genes were validated by qPCR in FACS-sorted S2 cells in this study. The proteins in gray are part of the pathway but are not targeted by Gcm.
